Reaction: FAD + Hexanoyl-CoA <-> FADH2 + trans-Hex-2-enoyl-CoA (SABIO-RK)

Homo sapiens: butyryl-CoA dehydrogenase (EC 1.3.8.1), ACADS (P16219). Source: Purification and properties of short chain acyl-CoA, medium chain acyl-CoA, and isovaleryl-CoA dehydrogenases from human liver (PMID 3597357).
  FAD + Hexanoyl-CoA => trans-Hex-2-enoyl-CoA + FADH2; tissue liver; activated by Phenazine methosulfate
  FAD + Hexanoyl-CoA => FADH2 + trans-Hex-2-enoyl-CoA; tissue liver; activated by Electron-transferring flavoprotein
  Hexanoyl-CoA + FAD => trans-Hex-2-enoyl-CoA + FADH2; tissue liver; activated by Phenazine methosulfate; pH 8, 32 °C; Km(Hexanoyl-CoA) 3.39e-05 M, concentration(unknown compound) 0.004 to 0.01 mg/ml, kcat/Km(Hexanoyl-CoA) 4.9e+05 M^-1 s^-1, concentration(FAD) 0.0001 M, concentration(Phenazine methosulfate) 0.0015 M, concentration(Hexanoyl-CoA) 0.0001 M, kcat 16.5 s^-1
Homo sapiens: isovaleryl-CoA dehydrogenase (EC 1.3.8.4), IVD (P26440). Source: Purification and properties of short chain acyl-CoA, medium chain acyl-CoA, and isovaleryl-CoA dehydrogenases from human liver (PMID 3597357).
  FAD + Hexanoyl-CoA => FADH2 + trans-Hex-2-enoyl-CoA; tissue liver; activated by Phenazine methosulfate
  Hexanoyl-CoA + FAD => FADH2 + trans-Hex-2-enoyl-CoA; tissue liver; activated by Electron-transferring flavoprotein
  FAD + Hexanoyl-CoA => trans-Hex-2-enoyl-CoA + FADH2; tissue liver; activated by Phenazine methosulfate; pH 8, 32 °C; Km(Hexanoyl-CoA) 2e-05 M, kcat/Km(Hexanoyl-CoA) 1.05e+05 M^-1 s^-1, kcat 2.1 s^-1, concentration(Phenazine methosulfate) 0.0015 M, concentration(Hexanoyl-CoA) 0.0001 M, concentration(FAD) 0.0001 M, concentration(unknown compound) 0.004 to 0.01 mg/ml
Homo sapiens: medium-chain-acyl-CoA dehydrogenase (EC 1.3.8.7), ACADM (P11310). Source: Purification and properties of short chain acyl-CoA, medium chain acyl-CoA, and isovaleryl-CoA dehydrogenases from human liver (PMID 3597357).
  FAD + Hexanoyl-CoA => trans-Hex-2-enoyl-CoA + FADH2; tissue liver; activated by Phenazine methosulfate
  Hexanoyl-CoA + FAD => FADH2 + trans-Hex-2-enoyl-CoA; tissue liver; activated by Electron-transferring flavoprotein
  FAD + Hexanoyl-CoA => FADH2 + trans-Hex-2-enoyl-CoA; tissue liver; activated by Electron-transferring flavoprotein
  Hexanoyl-CoA + FAD => trans-Hex-2-enoyl-CoA + FADH2; tissue liver; activated by Phenazine methosulfate; pH 8, 32 °C; concentration(Hexanoyl-CoA) 0.0001 M, kcat 26.4 s^-1, concentration(Phenazine methosulfate) 0.003 M, concentration(unknown compound) 0.004 to 0.01 mg/ml, concentration(FAD) 0.0001 M, kcat/Km(Hexanoyl-CoA) 1.22e+06 M^-1 s^-1, Km(Hexanoyl-CoA) 2.16e-05 M
Rattus norvegicus: butyryl-CoA dehydrogenase (EC 1.3.8.1), Acads (P15651). Source: Purification and characterization of short-chain, medium-chain, and long-chain acyl-CoA dehydrogenases from rat liver mitochondria. Isolation of the holo- and apoenzymes and conversion of the apoenzyme to the holoenzyme (PMID 3968063).
  FAD + Hexanoyl-CoA => trans-Hex-2-enoyl-CoA + FADH2; tissue liver; activated by Phenazine methosulfate; pH 8, 32 °C; concentration(Phenazine methosulfate) 0.0015 M, concentration(unknown compound) 0.002 to 0.02 mg/ml, kcat 8.5 s^-1, concentration(Hexanoyl-CoA) 0.0001 M, Km(Hexanoyl-CoA) 0.000285 M, concentration(FAD) 0.0001 M, kcat/Km(Hexanoyl-CoA) 2.9e+04 M^-1 s^-1
Rattus norvegicus: medium-chain-acyl-CoA dehydrogenase (EC 1.3.8.7), Acadm (P08503). Source: Purification and characterization of short-chain, medium-chain, and long-chain acyl-CoA dehydrogenases from rat liver mitochondria. Isolation of the holo- and apoenzymes and conversion of the apoenzyme to the holoenzyme (PMID 3968063).
  Hexanoyl-CoA + FAD => trans-Hex-2-enoyl-CoA + FADH2; tissue liver; activated by Phenazine methosulfate; pH 8, 32 °C; Km(Hexanoyl-CoA) 9.4e-06 M, concentration(FAD) 0.0001 M, concentration(Phenazine methosulfate) 0.003 M, concentration(Hexanoyl-CoA) 0.0001 M, kcat 31.2 s^-1, concentration(unknown compound) 0.002 to 0.02 mg/ml, kcat/Km(Hexanoyl-CoA) 3.32e+06 M^-1 s^-1